# dihydromethanopterin reductase
KEGG ortholog K17364
Symbol: dmrA
EC: 1.5.1.47

[Reactions catalysed]
  5,6,7,8-Tetrahydromethanopterin + NADP+ <=> 7,8-Dihydromethanopterin + H+ + NADPH (R03388)

[Pathways]
  Folate biosynthesis (map00790)
  Biosynthesis of cofactors (map01240)

[Functional classification]
  Enzymes > 1. Oxidoreductases > 1.5  Acting on the CH-NH group of donors > 1.5.1  With NAD+ or NADP+ as acceptor > 1.5.1.47  dihydromethanopterin reductase [NAD(P)+]

[Cross-references]
  GO: 0044684

[References]
  Caccamo MA et al. Biochemical characterization of a dihydromethanopterin reductase involved in tetrahydromethanopterin biosynthesis in Methylobacterium extorquens AM1. J Bacteriol 186:2068-73 (2004) doi:10.1128/JB.186.7.2068-2073.2004
